Pxt1 (MGI:MGI:1916557)
GO-CAM causal activity model. Organism: Mus musculus.

Annotated activities:
- Pxt1 acts causally upstream of or within positive regulation of apoptotic process [genetic interaction: PMID 21460186]
- Pxt1 has protein binding; input Bag6 [physical interaction: PMID 21460186]
Other statements:
- Pxt1 (located in nucleus) [direct assay: PMID 21460186]
- Pxt1 (located in peroxisome (part of spermatocyte)) [direct assay: PMID 21460186]